# CUEDC2
Organism: Homo sapiens
Identifier: Q9H467
Protein name: CUE domain-containing protein 2

Regulation collected from pathway and interaction resources:
- CDK1 (Cyclin-dependent kinase 1) acts on CUEDC2 [PhosphoSite, iPTMnet; PMID 21743465]
- Signalling regulators without a cited paper, each activates CUEDC2: FRK [Wang]
- Phosphorylation at Ser110 by CDK1 [PhosphoSite]
- Binding partners, no direction known: CHUK [InnateDB, Lit-BM-17; PMID 18362886]; ESR1 [DOMINO, HPRD, SPIKE; PMID 17347654]; EWSR1 [HPRD, SPIKE; PMID 16189514, 16713569]; IKBKB [InnateDB, Lit-BM-17; PMID 18362886]; PPP1R15A [InnateDB, Lit-BM-17; PMID 18362886]

Intercellular roles and location: intracellular